Pathway: UDP-4-deoxy-4-formamido-beta-L-arabinose biosynthesis
Organism: Escherichia coli (strain K12 / DH10B)

Class: Nucleotide-sugar biosynthesis

Sub-pathway: UDP-4-deoxy-4-formamido-beta-L-arabinose from UDP-alpha-D-glucuronate
Step 1 of 3: Bifunctional polymyxin resistance protein ArnA, gene arnA (ECDH10B_2415), UniProt B1X8W8, EC 2.1.2.13, 1.1.1.305
  UDP-alpha-D-glucuronate + NAD(+) = UDP-beta-L-threo-pentopyranos-4-ulose + CO2 + NADH [RHEA:24702]
  UDP-4-amino-4-deoxy-beta-L-arabinose + (6R)-10-formyltetrahydrofolate = UDP-4-deoxy-4-formamido-beta-L-arabinose + (6S)-5,6,7,8-tetrahydrofolate + H(+) [RHEA:24706]
  Function: Bifunctional enzyme that catalyzes the oxidative decarboxylation of UDP-glucuronic acid (UDP-GlcUA) to UDP-4-keto-arabinose (UDP-Ara4O) and the addition of a formyl group to UDP-4-amino-4-deoxy-L-arabinose (UDP-L-Ara4N) to form UDP-L-4-formamido-arabinose (UDP-L-Ara4FN). The modified arabinose is attached to lipid A and is required for resistance to polymyxin and cationic antimicrobial peptides.
  Evidence for the pathway: by sequence model
Step 2 of 3: UDP-4-amino-4-deoxy-L-arabinose--oxoglutarate aminotransferase, gene arnB (ECDH10B_2413), UniProt B1X8W6, EC 2.6.1.87
  UDP-4-amino-4-deoxy-beta-L-arabinose + 2-oxoglutarate = UDP-beta-L-threo-pentopyranos-4-ulose + L-glutamate [RHEA:24710]
  Cofactors: pyridoxal 5'-phosphate
  Evidence for the pathway: by sequence model
Step 3 of 3: Bifunctional polymyxin resistance protein ArnA, gene arnA (ECDH10B_2415), UniProt B1X8W8, EC 2.1.2.13, 1.1.1.305
  UDP-alpha-D-glucuronate + NAD(+) = UDP-beta-L-threo-pentopyranos-4-ulose + CO2 + NADH [RHEA:24702]
  UDP-4-amino-4-deoxy-beta-L-arabinose + (6R)-10-formyltetrahydrofolate = UDP-4-deoxy-4-formamido-beta-L-arabinose + (6S)-5,6,7,8-tetrahydrofolate + H(+) [RHEA:24706]
  Evidence for the pathway: by sequence model
